Type: protein
Organism: Homo sapiens

Curated causal relations that act on it:
SP1 (Transcription factor Sp1) increases the expression of [this protein] by transcriptional regulation (indirect).
  Evidence (PMID 18794147): Treatment with mithramycin A, an inhibitor of Sp1 or Sp3 binding, resulted in reduction of [this protein] gene expression, therefore suggesting a potential role of Sp1/Sp3 in [this protein] regulation.

SP3 (Transcription factor Sp3) increases the expression of [this protein] by transcriptional regulation (indirect).
  Evidence (PMID 18794147): Treatment with mithramycin A, an inhibitor of Sp1 or Sp3 binding, resulted in reduction of [this protein] gene expression, therefore suggesting a potential role of Sp1/Sp3 in [this protein] regulation.

Regulated entity: CADM1
Identifier: Q9BY67
Protein name: Cell adhesion molecule 1